Ortholog: glutaconyl-CoA decarboxylase subunit alpha
KEGG ortholog K01615
Symbol: gcdA
EC: 7.2.4.5

Reactions catalysed:
  Glutaconyl-1-CoA <=> Crotonoyl-CoA + CO2 (R03028)

Pathways:
  Benzoate degradation (map00362)
  Butanoate metabolism (map00650)
  Metabolic pathways (map01100)
  Microbial metabolism in diverse environments (map01120)

Functional classification:
  KEGG Orthology (KO) > Brite Hierarchies > Protein families: signaling and cellular processes > Transporters
  Enzymes > 7. Translocases > 7.2  Catalysing the translocation of inorganic cations > 7.2.4  Linked to decarboxylation > 7.2.4.5  glutaconyl-CoA decarboxylase
  Transporters > Other transporters > Primary active transporters

Cross-references:
  COG: COG4799
  GO: 0018801
  TC: 3.B.1.1.3

References:
  Braune A et al. The sodium ion translocating glutaconyl-CoA decarboxylase from Acidaminococcus fermentans: cloning and function of the genes forming a second operon. Mol Microbiol 31:473-87 (1999) doi:10.1046/j.1365-2958.1999.01189.x
